Adiponectin and adiponectin receptors in insulin resistance, diabetes, and the metabolic syndrome
Adiponectin and adiponectin receptors in insulin resistance, diabetes, and the metabolic syndrome. Takashi Kadowaki, et al. J Clin Invest. 2006 Jul 3;116(7):1784-1792. PMC1483172, F4

We propose that there are 2 different pathways in the amelioration of insulin resistance induced by the PPARγ agonists TZDs, such as pioglitazone and probably rosiglitazone. One involves an adiponectin-dependent pathway and the other an adiponectin-independent pathway. TZDs increase adiponectin levels, ameliorating insulin resistance, increasing AMPK activation, and decreasing gluconeogenesis in the liver. On the other hand, independently of adiponectin, TZDs decrease adipocyte size, serum FFA levels, and expression of TNF-α and resistin, thus contributing to amelioration of insulin resistance in skeletal muscle.

Automatic matches of the figure's words to Homo sapiens gene names (unchecked): PRKAA2, TNF, PRKAB2, PRKAB1, PRKAG3, PRKAA1, PRKAG2, ADIPOQ, PRKAG1
